Pathway figure: Schematic model illustrating the signaling pathway by SIRT3 and AMPK-PGC-1A to mediate AGEs-induced and NMN-protective effect on mitochondrial oxidative stress and NP cell apoptosis
Paper: Sirtuin 3-dependent mitochondrial redox homeostasis protects against AGEs-induced intervertebral disc degeneration. Yu Song, et al. Redox Biol. 2018 Oct;19:339-353. PMC6139007, F9
Candidate Homo sapiens genes, from OCR of the figure and alias matching: PRKAA2, PRKAG3, PRKAB1, PRKAB2, PRKAG2, PPARGC1A, PRKAA1, PRKAG1, SIRT3

Caption: Schematic model illustrating the signaling pathway by SIRT3 and AMPK-PGC-1α to mediate AGEs-induced and NMN-protective effect on mitochondrial oxidative stress and NP cell apoptosis.
